Organism: Aspergillus fumigatus (strain CBS 144.89 / FGSC A1163 / CEA10) (Neosartorya fumigata)

Member: Probable alpha-L-arabinofuranosidase C, gene abfC, UniProt B0XQB2, EC 3.2.1.55
  Hydrolysis of terminal non-reducing alpha-L-arabinofuranoside residues in alpha-L-arabinosides.
  Location: Secreted
Member: Probable arabinan endo-1,5-alpha-L-arabinosidase A, gene abnA, UniProt B0XZW5, EC 3.2.1.99
  Endohydrolysis of (1->5)-alpha-arabinofuranosidic linkages in (1->5)-arabinans.
  Location: Secreted
  Function: Endo-1,5-alpha-L-arabinanase involved in degradation of pectin. Its preferred substrate is linear 1,5-alpha-L-arabinan (By similarity).
Member: Probable arabinan endo-1,5-alpha-L-arabinosidase B, gene abnB, UniProt B0XTS5, EC 3.2.1.99
  Endohydrolysis of (1->5)-alpha-arabinofuranosidic linkages in (1->5)-arabinans.
  Location: Secreted
  Function: Endo-1,5-alpha-L-arabinanase involved in degradation of pectin. Its preferred substrate is linear 1,5-alpha-L-arabinan (By similarity).
Member: Probable arabinan endo-1,5-alpha-L-arabinosidase C, gene abnC, UniProt B0YDT3, EC 3.2.1.99
  Endohydrolysis of (1->5)-alpha-arabinofuranosidic linkages in (1->5)-arabinans.
  Location: Secreted

Pathway: L-arabinan degradation (glycan metabolism) in Aspergillus fumigatus (strain CBS 144.89 / FGSC A1163 / CEA10) (Neosartorya fumigata).
